A pathway in Bombyx mori.

Interactions:
- [Alanine and aspartate metabolism] leads to L-Aspartate (dashed line)
- L-Citrulline leads to N-(L-Arginino)succinate (also taking part, side not shown in the drawing: L-Aspartate; catalysed by ASS)
- N-(L-Arginino)succinate leads to Fumarate + Arginine (catalysed by ASL)
- Fumarate leads to [Citrate cycle (TCA cycle)] (dashed line)
- [Nitrogen metabolism] leads to Carbamoyl (dashed line)
- Carbamoyl leads to [Pyrimidine metabolism] (dashed line)
- Carbamoyl leads to L-Ornithine + L-Citrulline (catalysed by OTC)
- L-Ornithine -- Urea (also taking part, side not shown in the drawing: Arginine; catalysed by (ARG1, ARG2))
- Urea -- Urea-1-carboxylate (catalysed by 6.3.4.6)
- Urea -- CO₂ (catalysed by 3.5.1.5)
- Urea-1-carboxylate -- CO₂ (catalysed by 3.5.1.54)
- N2-Acetyl-L-ornithine <-> L-Ornithine (catalysed by 2.3.1.35)
- N2-Acetyl-L-ornithine leads to L-Ornithine
- N2-Acetyl-L-ornithine leads to L-Ornithine (catalysed by ACY1)
- N2-Acetyl-L-ornithine <=> N-Acetyl-L-glutamate (catalysed by 2.6.1.69)
- N2-Acetyl-L-ornithine <-> N-Acetyl-L-glutamate (catalysed by 2.6.1.11)
- N-Acetyl-L-glutamate -- N-Acetyl-L-glutamate (catalysed by 1.2.1.38)
- N-Acetyl-L-glutamate -- N-Acetyl-glutamate (catalysed by 2.7.2.8)
- N-Acetyl-glutamate -- L-Glutamate (catalysed by NAGS)
- L-Glutamate leads to NH₃ (catalysed by GLUD1)
- L-Glutamate -- L-glutamyl (catalysed by ALDH18A1)
- NH₃ leads to Carbamoyl (catalysed by CPS1)
- L-glutamyl -- L-Glutamate 5-semialdehyde (catalysed by ALDH18A1)
- L-Glutamate 5-semialdehyde is converted to L-Ornithine (catalysed by OAT; PMID 11465067)
- L-Glutamate 5-semialdehyde modifies (S)-1-Pyrroline-5-carboxylate
- (S)-1-Pyrroline-5-carboxylate modifies L-Glutamate 5-semialdehyde
- (S)-1-Pyrroline-5-carboxylate is converted to L-Proline (catalysed by (PYCRL, PYCR1); PMID 11532180)
- L-Proline <-> [Proline metabolism] (dashed line)
- [Arginine metabolism] <-> Arginine
- [D-Arginine and D-Ornithine metabolism] <-> Arginine (dashed line)
- [D-Arginine and D-Ornithine metabolism] <-> L-Ornithine (dashed line)
- [D-Arginine and D-Ornithine metabolism] -- Putrescine (catalysed by ODC1)
- Putrescine -- Spermidine (catalysed by SRM)
- Spermidine -- Spermine (catalysed by SMS)
- [Amino acid metabolism] leads to NH₃ (dashed line)
- [Purine metabolism] leads to NH₃ (dashed line)
- [Glutamate metabolism] leads to L-Glutamate (dashed line)
- Formaldehyde -- Sarcosine (catalysed by SARDH)
- Formaldehyde -- Formate (catalysed by 1.2.1.46)
- Sarcosine -- Creatine (also taking part, side not shown in the drawing: Urea; catalysed by 3.5.3.3)
- Sarcosine -- N-Carbamoylsarcosine (catalysed by 3.5.1.59)
- Creatine -- Guanidinoacetate (catalysed by GAMT)
- Creatine -- creatine-P (catalysed by (CKB, CKM))
- Creatine -- Creatinine (catalysed by 3.5.2.10)
- Guanidinoacetate -- Phosphoguanidinoacetate (catalysed by 2.7.3.1)
- Guanidinoacetate -- Arginine (catalysed by GATM)
- N-Carbamoylsarcosine -- N-Methylhydantoin (catalysed by 3.5.2.14)
- N-Methylhydantoin -- Creatinine (catalysed by 3.5.4.21)

Also drawn, without a connecting line: 3.5.1.16

Genes and proteins (3): GAMT, GATM, NAGS

Metabolites: L-Glutamate (CAS 56-86-0), L-Glutamate 5-semialdehyde (KEGG Compound C01165), Phosphoguanidinoacetate (KEGG Compound C03166), L-Aspartate (KEGG Compound C00049), NH₃ (KEGG Compound C00014), Urea (CAS 57-13-6), Putrescine (CAS 110-60-1), L-Ornithine (CAS 70-26-8), Urea-1-carboxylate (KEGG Compound C01010), N-(L-Arginino)succinate (KEGG Compound C03406), Creatine (CAS 57-00-1), L-Proline (CAS 147-85-3), L-glutamyl (CHEBI:29972), L-Citrulline (CAS 372-75-8), Arginine (CAS 74-79-3), Guanidinoacetate (KEGG Compound C00581), N2-Acetyl-L-ornithine (KEGG Compound C00437), Formaldehyde (CAS 50-00-0), Sarcosine (CAS 107-97-1), Spermidine (CAS 124-20-9), N-Acetyl-L-glutamate (KEGG Compound C00624), Spermine (CAS 71-44-3), Creatinine (CAS 60-27-5), Carbamoyl (KEGG Compound C00169), N-Methylhydantoin (KEGG Compound C02565), Formate (KEGG Compound C00058), creatine-P (CAS 67-07-2), N-Acetyl-glutamate (KEGG Compound C00624), N-Carbamoylsarcosine (KEGG Compound C01043), CO₂ (KEGG Compound C00011), (S)-1-Pyrroline-5-carboxylate (KEGG Compound C03912), Fumarate (KEGG Compound C00122)

Pathway name: Urea cycle and metabolism of amino groups
Organism: Bombyx mori. WikiPathways WP5624.
Classified as: urea cycle pathway

The urea cycle (also known as the ornithine cycle) is a cycle of biochemical reactions that produces urea ((NH2)2CO) from ammonia (NH₃). This cycle occurs in ureotelic organisms. The urea cycle converts highly toxic ammonia to urea for excretion. This cycle was the first metabolic cycle to be discovered (Hans Krebs and Kurt Henseleit, 1932), five years before the discovery of the TCA cycle. The urea cycle takes place primarily in the liver and, to a lesser extent, in the kidneys. 
Amino acid catabolism results in waste ammonia. All animals need a way to excrete this product. Most aquatic organisms, or ammonotelic organisms, excrete ammonia without converting it. Ammonia is toxic, but upon excretion from aquatic species, it is diluted by the water outside the organism. Organisms that cannot easily and safely remove nitrogen as ammonia convert it to a less toxic substance such as urea or uric acid. The urea cycle mainly occurs in the liver. The urea produced by the liver is then released into the bloodstream where it travels to the kidneys and is ultimately excreted in urine. In species including birds and most insects, the ammonia is converted into uric acid or its urate salt, which is excreted in solid form.
Source description: Wikipedia

The original pathway (WP497) was lifted into Bombyx mori.

Linked pathways: Amino acid metabolism; Arginine metabolism; Proline metabolism; Glutamate metabolism; D-Arginine and D-Ornithine metabolism; Alanine and aspartate metabolism; Citrate cycle (TCA cycle); Pyrimidine metabolism; Nitrogen metabolism; Purine metabolism
Notes on components:
- L-Glutamate 5-semialdehyde: tautomer of (S)-1-Pyrroline-5-carboxylate
- 1.2.1.46: sp|P49189|AL9A1_HUMAN
- creatine-P: Phosphocreatine
- (S)-1-Pyrroline-5-carboxylate: Tautomer of L-glutamate 5-semialdehyde
References:
- Seiler N (2000) Ornithine aminotransferase, a potential target for the treatment of hyperammonemias. Curr Drug Targets. PMID 11465067
- Deuschle K et al. (2001) A nuclear gene encoding mitochondrial Delta-pyrroline-5-carboxylate dehydrogenase and its potential role in protection from proline toxicity. Plant J. PMID 11532180
- Dahlman, Douglas L. et al. (1986) Possible mechanisms for adverse effects of L-canavanine on insects. ACS Publications. DOI 10.1021/bk-1986-0296.ch010
- Hidemasa Bono et al. (2022) Systematic Functional Annotation Workflow for Insects. Insects. DOI 10.3390/insects13070586